MNXR163859: protein-N6,N6-dimethyl-L-lysine:acceptor oxidoreductase (demethylating)

Reaction: 2 Reduced acceptor (MNXM1102419) + 2 formaldehyde (MNXM1364673) + Protein lysine (MNXM729229) = Protein N6,N6-dimethyl-L-lysine (MNXM4089) + 2 Acceptor (MNXM8975) + 2 H2O (WATER)
Not balanced or not checked.
Compounds:
- Reduced acceptor (MNXM1102419; keggC:C00030)
- formaldehyde (MNXM1364673; chebi:16842), CH2O, charge 0, SMILES [H]C([H])=O
- Protein lysine (MNXM729229; keggC:C02188), C7H13N3O2*2, charge 0, SMILES [*]NC(=O)[C@H](CCCCN)NC([*])=O
- Protein N6,N6-dimethyl-L-lysine (MNXM4089; chebi:8552), C9H17N3O2*2, charge 0, SMILES [*]NC(=O)[C@H](CCCCN(C)C)NC([*])=O
- Acceptor (MNXM8975; keggC:C00028)
- H2O (WATER; mnx:WATER), H2O, charge 0, SMILES [H]O[H]
EC numbers: 1.14.99.66 ([histone-H3]-N(6),N(6)-dimethyl-L-lysine(4) FAD-dependent demethylase)

The same reaction in each source database:
- KEGG R12462 (protein-N6,N6-dimethyl-L-lysine:acceptor oxidoreductase (demethylating)): Protein N6,N6-dimethyl-L-lysine + 2 Acceptor + 2 H2O <=> Protein lysine + 2 Formaldehyde + 2 Reduced acceptor
